Reaction: L-Glutamate <-> CO2 + 4-Aminobutanoate (SABIO-RK)

Homo sapiens: glutamate decarboxylase (EC 4.1.1.15), GAD2 (Q05329). Source: Phosphorylation of serine residues 3, 6, 10, and 13 distinguishes membrane anchored from soluble glutamic acid decarboxylase 65 and is restricted to glutamic acid decarboxylase 65alpha (PMID 8999827).
  - L-Glutamate => CO2 + 4-Aminobutanoate; cofactor Pyridoxal phosphate; rate law Michaelis-Menten; recombinant; pH 7, 37 °C; concentration(L-Glutamate) 2e-07 to 9e-06 M, Km(L-Glutamate) 2.15e-06 ± 3.5e-07 M, concentration(Pyridoxal phosphate) 0.0001 M
  - L-Glutamate => 4-Aminobutanoate + CO2; cofactor Pyridoxal phosphate
  - L-Glutamate => CO2 + 4-Aminobutanoate; cofactor Pyridoxal phosphate; rate law Michaelis-Menten; recombinant; pH 7, 37 °C; concentration(Pyridoxal phosphate) 5e-07 to 2e-05 M, concentration(L-Glutamate) 0.02 M, Km(Pyridoxal phosphate) 9e-07 ± 3.5e-07 M
Hordeum vulgare: glutamate decarboxylase (EC 4.1.1.15). Source: Glutamate decarboxylase from barley embryos and roots. General properties and the occurrence of three enzymic forms (PMID 1167156).
  - L-Glutamate => CO2 + 4-Aminobutanoate; tissue embryo; cofactor Pyridoxal phosphate; pH 6.2, 30 °C; Km(L-Glutamate) 0.022 M, concentration(L-Glutamate) 0.03 M, concentration(Pyridoxal phosphate) 0.00032 M
  - L-Glutamate => CO2 + 4-Aminobutanoate; tissue root; cofactor Pyridoxal phosphate; pH 6.2, 30 °C; concentration(Pyridoxal phosphate) 0.00032 M, Km(L-Glutamate) 0.0031 M, concentration(L-Glutamate) 0.03 M
Rattus norvegicus: glutamate decarboxylase (EC 4.1.1.15). Source: Evidence for feedback regulation of glutamate decarboxylase by gamma-aminobutyric acid (PMID 6387051).
  - L-Glutamate => CO2 + 4-Aminobutanoate; tissue brain; activated by Pyridoxal phosphate; rate law Competitive product inhibition; pH 7.2, 37 °C; concentration(4-Aminobutanoate) 0 to 0.1 M, concentration(Pyridoxal phosphate) 1e-05 M, concentration(L-Glutamate) 0.001 to 0.01 M, Ki(4-Aminobutanoate) 0.0158 M
  - L-Glutamate => 4-Aminobutanoate + CO2; tissue brain; rate law Competitive product inhibition; pH 7.2, 37 °C; kcat 0.001367 s^-1, Km(4-Aminobutanoate) 0.016 M, concentration(4-Aminobutanoate) 0.001 to 0.11 M
Rattus norvegicus: glutamate decarboxylase (EC 4.1.1.15), Gad1 (P18088). Source: Kinetic differences between the isoforms of glutamate decarboxylase: implications for the regulation of GABA synthesis (PMID 12887686).
  - L-Glutamate => 4-Aminobutanoate + CO2; tissue brain; rate law Michaelis-Menten; recombinant; pH 7, 30 °C; Km(L-Glutamate) 0.00033 ± 0.00015 M, concentration(L-Glutamate) 1e-05 to 0.01 M
Rattus norvegicus: glutamate decarboxylase (EC 4.1.1.15), Gad1 (P18088), Gad2 (Q05683). Source: Binding of antibodies in sera from Type 1 (insulin-dependent) diabetic patients to glutamate decarboxylase from rat tissues. Evidence for antigenic and non-antigenic forms of the enzyme (PMID 1516767).
  - L-Glutamate => CO2 + 4-Aminobutanoate; tissue liver; specific enz. activity 6.476e-11 ± 5.903e-12 mol s^-1 g^-1, concentration(L-Glutamate) 0.005 M
  - L-Glutamate => 4-Aminobutanoate + CO2; tissue pituitary gland; concentration(L-Glutamate) 0.005 M, specific enz. activity 6.215e-11 ± 3.125e-11 mol s^-1 g^-1
  - L-Glutamate => 4-Aminobutanoate + CO2; tissue thyroid gland; specific enz. activity 4.774e-11 ± 6.076e-12 mol s^-1 g^-1, concentration(L-Glutamate) 0.005 M
  - L-Glutamate => 4-Aminobutanoate + CO2; tissue adrenal gland; specific enz. activity 3.281e-11 ± 1.337e-11 mol s^-1 g^-1, concentration(L-Glutamate) 0.005 M
  - L-Glutamate => CO2 + 4-Aminobutanoate; tissue ovary; specific enz. activity 1.597e-11 ± 1.563e-12 mol s^-1 g^-1, concentration(L-Glutamate) 0.005 M
Rattus norvegicus: glutamate decarboxylase (EC 4.1.1.15), Gad2 (Q05683). Source: Kinetic differences between the isoforms of glutamate decarboxylase: implications for the regulation of GABA synthesis (PMID 12887686).
  - L-Glutamate => CO2 + 4-Aminobutanoate; tissue brain; rate law Michaelis-Menten; recombinant; pH 7, 30 °C; Km(L-Glutamate) 0.00141 ± 0.00032 M, concentration(L-Glutamate) 1e-05 to 0.01 M
Rattus norvegicus: glutamate decarboxylase (EC 4.1.1.15), Gad2 (Q05683). Source: Phosphorylation of serine residues 3, 6, 10, and 13 distinguishes membrane anchored from soluble glutamic acid decarboxylase 65 and is restricted to glutamic acid decarboxylase 65alpha (PMID 8999827).
  - L-Glutamate => CO2 + 4-Aminobutanoate; cofactor Pyridoxal phosphate; rate law Michaelis-Menten; recombinant; pH 7, 37 °C; concentration(Pyridoxal phosphate) 0.0001 M, concentration(L-Glutamate) 2e-07 to 9e-06 M, Km(L-Glutamate) 1.02e-06 ± 1.5e-07 M
  - L-Glutamate => 4-Aminobutanoate + CO2; cofactor Pyridoxal phosphate; Km(L-Glutamate) 8.1e-07 ± 1.8e-07 M, Vmax 1, concentration(Pyridoxal 5'-phosphate) 0.0001 M, concentration(L-Glutamate) 2e-07 to 9e-06 M
  - L-Glutamate => CO2 + 4-Aminobutanoate; cofactor Pyridoxal phosphate; concentration(Pyridoxal 5'-phosphate) 0.0001 M, concentration(L-Glutamate) 2e-07 to 9e-06 M, Km(L-Glutamate) 7.1e-07 ± 1.3e-07 M
  - L-Glutamate => 4-Aminobutanoate + CO2; cofactor Pyridoxal phosphate; concentration(Pyridoxal 5'-phosphate) 0.0001 M, Vmax 1, concentration(L-Glutamate) 2e-07 to 9e-06 M, Km(L-Glutamate) 1.21e-06 ± 1.8e-07 M
  - L-Glutamate => CO2 + 4-Aminobutanoate; cofactor Pyridoxal phosphate; Km(L-Glutamate) 1.26e-06 ± 1.4e-07 M, concentration(Pyridoxal 5'-phosphate) 0.0001 M, concentration(L-Glutamate) 2e-07 to 9e-06 M
  - L-Glutamate => 4-Aminobutanoate + CO2; cofactor Pyridoxal phosphate; concentration(L-Glutamate) 2e-07 to 9e-06 M, Km(L-Glutamate) 1.08e-06 ± 4e-08 M, concentration(Pyridoxal 5'-phosphate) 0.0001 M
Rattus norvegicus: glutamate decarboxylase (EC 4.1.1.15), Gad2 (Q05683), Gad1 (P18088). Source: Binding of antibodies in sera from Type 1 (insulin-dependent) diabetic patients to glutamate decarboxylase from rat tissues. Evidence for antigenic and non-antigenic forms of the enzyme (PMID 1516767).
  - L-Glutamate => 4-Aminobutanoate + CO2; tissue brain; specific enz. activity 1.81e-09 ± 2.622e-11 mol s^-1 g^-1, concentration(L-Glutamate) 0.005 M
  - L-Glutamate => 4-Aminobutanoate + CO2; tissue pancreatic islet; specific enz. activity 1.653e-10 ± 2.778e-12 mol s^-1 g^-1, concentration(L-Glutamate) 0.005 M
  - L-Glutamate => CO2 + 4-Aminobutanoate; tissue kidney; concentration(L-Glutamate) 0.005 M, specific enz. activity 1.137e-10 ± 4.514e-12 mol s^-1 g^-1
  - L-Glutamate => CO2 + 4-Aminobutanoate; tissue testis; concentration(L-Glutamate) 0.005 M, specific enz. activity 2.535e-11 ± 2.083e-12 mol s^-1 g^-1
Solanum tuberosum: glutamate decarboxylase (EC 4.1.1.15). Source: Purification and characterization of glutamate decarboxylase from Solanum tuberosum (PMID 2862040).
  - L-Glutamate => 4-Aminobutanoate + CO2; tissue tuber; cofactor Pyridoxal phosphate; rate law Michaelis-Menten; pH 5.8, 37 °C; concentration(L-Glutamate) 0.001 to 0.02 M, concentration(unknown compound) 0.028 to 0.04 mg/ml, concentration(Pyridoxal phosphate) 0.0002 M, Km(L-Glutamate) 0.0056 M
  - L-Glutamate => CO2 + 4-Aminobutanoate; tissue tuber; inhibited by Acetate; cofactor Pyridoxal phosphate; rate law Competitive inhibition; pH 5.8, 37 °C; Ki(Acetate) 0.0149 M, concentration(unknown compound) 0.028 to 0.04 mg/ml, concentration(Acetate) 0 to 0.025 M, concentration(Pyridoxal phosphate) 0.0002 M, concentration(L-Glutamate) 0.001 to 0.024 M
  - L-Glutamate => 4-Aminobutanoate + CO2; tissue tuber; inhibited by Propanoate; cofactor Pyridoxal phosphate; rate law Competitive inhibition; pH 5.8, 37 °C; concentration(Propanoate) 0 to 0.025 M, Ki(Propanoate) 0.0118 M, concentration(L-Glutamate) 0.001 to 0.024 M, concentration(Pyridoxal phosphate) 0.0002 M, concentration(unknown compound) 0.028 to 0.04 mg/ml
  - L-Glutamate => 4-Aminobutanoate + CO2; tissue tuber; inhibited by Butanoate; cofactor Pyridoxal phosphate; rate law Competitive inhibition; pH 5.8, 37 °C; concentration(Butanoate) 0 to 0.025 M, Ki(Butanoate) 0.0062 M, concentration(L-Glutamate) 0.001 to 0.024 M, concentration(Pyridoxal phosphate) 0.0002 M, concentration(unknown compound) 0.028 to 0.04 mg/ml
  - L-Glutamate => 4-Aminobutanoate + CO2; tissue tuber; inhibited by Isobutanoate; cofactor Pyridoxal phosphate; rate law Competitive inhibition; pH 5.8, 37 °C; Ki(Isobutanoate) 0.0094 M, concentration(L-Glutamate) 0.001 to 0.024 M, concentration(unknown compound) 0.028 to 0.04 mg/ml, concentration(Pyridoxal phosphate) 0.0002 M, concentration(Isobutanoate) 0 to 0.025 M
  - L-Glutamate => CO2 + 4-Aminobutanoate; tissue tuber; inhibited by Indolebutyric acid; cofactor Pyridoxal phosphate; rate law Competitive inhibition; pH 5.8, 37 °C; concentration(Pyridoxal phosphate) 0.0002 M, concentration(L-Glutamate) 0.001 to 0.024 M, concentration(unknown compound) 0.028 to 0.04 mg/ml, concentration(Indolebutyric acid) 0 to 0.025 M, Ki(Indolebutyric acid) 0.0024 M
  - L-Glutamate => 4-Aminobutanoate + CO2; tissue tuber; inhibited by Pentanoate; cofactor Pyridoxal phosphate; rate law Competitive inhibition; pH 5.8, 37 °C; concentration(Pentanoate) 0 to 0.025 M, concentration(Pyridoxal phosphate) 0.0002 M, Ki(Pentanoate) 0.0056 M, concentration(unknown compound) 0.028 to 0.04 mg/ml, concentration(L-Glutamate) 0.001 to 0.024 M
  - L-Glutamate => CO2 + 4-Aminobutanoate; tissue tuber; inhibited by Hexanoate; cofactor Pyridoxal phosphate; rate law Competitive inhibition; pH 5.8, 37 °C; concentration(unknown compound) 0.028 to 0.04 mg/ml, concentration(Hexanoate) 0 to 0.025 M, concentration(Pyridoxal phosphate) 0.0002 M, concentration(L-Glutamate) 0.001 to 0.024 M, Ki(Hexanoate) 0.0116 M
  - L-Glutamate => 4-Aminobutanoate + CO2; tissue tuber; inhibited by Octanoate; cofactor Pyridoxal phosphate; rate law Competitive inhibition; pH 5.8, 37 °C; Ki(Octanoate) 0.0148 M, concentration(unknown compound) 0.028 to 0.04 mg/ml, concentration(Octanoate) 0 to 0.025 M, concentration(L-Glutamate) 0.001 to 0.024 M, concentration(Pyridoxal phosphate) 0.0002 M
  - L-Glutamate => CO2 + 4-Aminobutanoate; tissue tuber; inhibited by Dodecanoate; cofactor Pyridoxal phosphate; rate law Competitive inhibition; pH 5.8, 37 °C; concentration(Pyridoxal phosphate) 0.0002 M, concentration(unknown compound) 0.028 to 0.04 mg/ml, Ki(Dodecanoate) 0.0175 M, concentration(Dodecanoate) 0 to 0.025 M, concentration(L-Glutamate) 0.001 to 0.024 M
  - L-Glutamate => 4-Aminobutanoate + CO2; tissue tuber; inhibited by Succinate; cofactor Pyridoxal phosphate; rate law Competitive inhibition; pH 5.8, 37 °C; concentration(Pyridoxal phosphate) 0.0002 M, concentration(L-Glutamate) 0.001 to 0.024 M, Ki(Succinate) 0.0118 M, concentration(unknown compound) 0.028 to 0.04 mg/ml, concentration(Succinate) 0 to 0.025 M
  - L-Glutamate => CO2 + 4-Aminobutanoate; tissue tuber; inhibited by Glutarate; cofactor Pyridoxal phosphate; rate law Competitive inhibition; pH 5.8, 37 °C; concentration(unknown compound) 0.028 to 0.04 mg/ml, concentration(L-Glutamate) 0.001 to 0.024 M, Ki(Glutarate) 0.0028 M, concentration(Glutarate) 0 to 0.025 M, concentration(Pyridoxal phosphate) 0.0002 M
  - L-Glutamate => 4-Aminobutanoate + CO2; tissue tuber; inhibited by Adipate; cofactor Pyridoxal phosphate; rate law Competitive inhibition; pH 5.8, 37 °C; concentration(L-Glutamate) 0.001 to 0.024 M, concentration(unknown compound) 0.028 to 0.04 mg/ml, concentration(Adipate) 0 to 0.025 M, Ki(Adipate) 0.0015 M, concentration(Pyridoxal phosphate) 0.0002 M
  - L-Glutamate => 4-Aminobutanoate + CO2; tissue tuber; inhibited by Pimelate; cofactor Pyridoxal phosphate; rate law Competitive inhibition; pH 5.8, 37 °C; Ki(Pimelate) 0.0024 M, concentration(Pimelate) 0 to 0.025 M, concentration(unknown compound) 0.028 to 0.04 mg/ml, concentration(Pyridoxal phosphate) 0.0002 M, concentration(L-Glutamate) 0.001 to 0.024 M
  - L-Glutamate => 4-Aminobutanoate + CO2; tissue tuber; inhibited by Suberic acid; cofactor Pyridoxal phosphate; rate law Competitive inhibition; pH 5.8, 37 °C; concentration(Pyridoxal phosphate) 0.0002 M, Ki(Suberic acid) 0.0036 M, concentration(Suberic acid) 0 to 0.025 M, concentration(unknown compound) 0.028 to 0.04 mg/ml, concentration(L-Glutamate) 0.001 to 0.024 M
  - L-Glutamate => CO2 + 4-Aminobutanoate; tissue tuber; inhibited by Sebacic acid; cofactor Pyridoxal phosphate; rate law Competitive inhibition; pH 5.8, 37 °C; Ki(Sebacic acid) 0.005 M, concentration(Pyridoxal phosphate) 0.0002 M, concentration(L-Glutamate) 0.001 to 0.024 M, concentration(Sebacic acid) 0 to 0.025 M, concentration(unknown compound) 0.028 to 0.04 mg/ml
  - L-Glutamate => CO2 + 4-Aminobutanoate; tissue tuber; inhibited by Thiomalate; cofactor Pyridoxal phosphate; rate law Competitive inhibition; pH 5.8, 37 °C; Ki(Thiomalate) 0.0015 M, concentration(Pyridoxal phosphate) 0.0002 M, concentration(Thiomalate) 0 to 0.025 M, concentration(L-Glutamate) 0.001 to 0.024 M, concentration(unknown compound) 0.028 to 0.04 mg/ml
  - L-Glutamate => CO2 + 4-Aminobutanoate; tissue tuber; inhibited by Thioglycolate; cofactor Pyridoxal phosphate; rate law Competitive inhibition; pH 5.8, 37 °C; concentration(L-Glutamate) 0.001 to 0.024 M, concentration(Pyridoxal phosphate) 0.0002 M, Ki(Thioglycolate) 0.00038 M, concentration(unknown compound) 0.028 to 0.04 mg/ml, concentration(Thioglycolate) 0 to 0.025 M
  - L-Glutamate => 4-Aminobutanoate + CO2; tissue tuber; inhibited by 3-Mercaptopropionate; cofactor Pyridoxal phosphate; rate law Competitive inhibition; pH 5.8, 37 °C; concentration(Pyridoxal phosphate) 0.0002 M, Ki(3-Mercaptopropionate) 0.00026 M, concentration(L-Glutamate) 0.001 to 0.024 M, concentration(3-Mercaptopropionate) 0 to 0.025 M, concentration(unknown compound) 0.028 to 0.04 mg/ml
  - L-Glutamate => CO2 + 4-Aminobutanoate; tissue tuber; inhibited by L-Malate; cofactor Pyridoxal phosphate; rate law Competitive inhibition; pH 5.8, 37 °C; concentration(L-Malate) 0 to 0.025 M, concentration(L-Glutamate) 0.001 to 0.024 M, concentration(Pyridoxal phosphate) 0.0002 M, concentration(unknown compound) 0.028 to 0.04 mg/ml, Ki(L-Malate) 0.0183 M
  - L-Glutamate => CO2 + 4-Aminobutanoate; tissue tuber; inhibited by Oxaloacetate; cofactor Pyridoxal phosphate; rate law Competitive inhibition; pH 5.8, 37 °C; concentration(L-Glutamate) 0.001 to 0.024 M, concentration(unknown compound) 0.028 to 0.04 mg/ml, concentration(Oxaloacetate) 0 to 0.025 M, Ki(Oxaloacetate) 0.00093 M, concentration(Pyridoxal phosphate) 0.0002 M
  - L-Glutamate => CO2 + 4-Aminobutanoate; tissue tuber; inhibited by 2-Oxoglutarate; cofactor Pyridoxal phosphate; rate law Competitive inhibition; pH 5.8, 37 °C; concentration(Pyridoxal phosphate) 0.0002 M, concentration(2-Oxoglutarate) 0 to 0.025 M, concentration(L-Glutamate) 0.001 to 0.024 M, Ki(2-Oxoglutarate) 0.00062 M, concentration(unknown compound) 0.028 to 0.04 mg/ml
  - L-Glutamate => 4-Aminobutanoate + CO2; tissue tuber; inhibited by 2-Hydroxyglutarate; cofactor Pyridoxal phosphate; rate law Competitive inhibition; pH 5.8, 37 °C; Ki(2-Hydroxyglutarate) 0.00167 M, concentration(unknown compound) 0.028 to 0.04 mg/ml, concentration(Pyridoxal phosphate) 0.0002 M, concentration(2-Hydroxyglutarate) 0 to 0.025 M, concentration(L-Glutamate) 0.001 to 0.024 M
  - L-Glutamate => CO2 + 4-Aminobutanoate; tissue tuber; inhibited by L-gamma-Glutamyl hydroxamate; cofactor Pyridoxal phosphate; rate law Competitive inhibition; pH 5.8, 37 °C; concentration(L-gamma-Glutamyl hydroxamate) 0 to 0.025 M, concentration(unknown compound) 0.028 to 0.04 mg/ml, Ki(L-gamma-Glutamyl hydroxamate) 0.0005 M, concentration(Pyridoxal phosphate) 0.0002 M, concentration(L-Glutamate) 0.001 to 0.024 M
  - L-Glutamate => CO2 + 4-Aminobutanoate; tissue tuber; inhibited by L-Aspartyl-beta-hydroxamate; cofactor Pyridoxal phosphate; rate law Competitive inhibition; pH 5.8, 37 °C; concentration(unknown compound) 0.028 to 0.04 mg/ml, concentration(L-Glutamate) 0.001 to 0.024 M, Ki(L-Aspartyl-beta-hydroxamate) 0.00083 M, concentration(L-Aspartyl-beta-hydroxamate) 0 to 0.025 M, concentration(Pyridoxal phosphate) 0.0002 M
  - L-Glutamate => 4-Aminobutanoate + CO2; tissue tuber; inhibited by Levulinic acid; cofactor Pyridoxal phosphate; rate law Competitive inhibition; pH 5.8, 37 °C; Ki(Levulinic acid) 0.00227 M, concentration(Levulinic acid) 0 to 0.025 M, concentration(unknown compound) 0.028 to 0.04 mg/ml, concentration(L-Glutamate) 0.001 to 0.024 M, concentration(Pyridoxal phosphate) 0.0002 M
  - L-Glutamate => CO2 + 4-Aminobutanoate; tissue tuber; cofactor Pyridoxal phosphate; rate law Michaelis-Menten; pH 5.8, 37 °C; Km(Pyridoxal phosphate) 2e-06 M, concentration(Pyridoxal phosphate) 5e-07 to 2e-05 M, concentration(L-Glutamate) 0.024 M, concentration(unknown compound) 0.028 to 0.04 mg/ml, specific enz. activity 0.002473 katal g^-1
Sus scrofa: glutamate decarboxylase (EC 4.1.1.15). Source: Rapid inactivation of brain glutamate decarboxylase by aspartate (PMID 2878977).
  - L-Glutamate => CO2 + 4-Aminobutanoate; tissue brain; inhibited by L-Aspartate; rate law Inhibition; pH 7.2, 30 °C; concentration(L-Aspartate) 0 to 0.0111 M, kcat 0.017 ± 0.0015 s^-1, concentration(L-Glutamate) 0.0001 M, Ki(L-Aspartate) 0.0061 ± 0.0013 M
  - L-Glutamate => 4-Aminobutanoate + CO2; tissue brain; inhibited by L-Aspartate; cofactor Pyridoxal phosphate; rate law Inhibition; pH 7.2, 30 °C; kcat 0.0008833 s^-1, concentration(Pyridoxal phosphate) 1e-07 M